multiple organisms: enzymatic reactions outside pathways, EC 4.4

Source: MetaCyc

Reactions:
- L-selenocysteine + a reduced unknown electron carrier => L-alanine + selenide + an oxidized unknown electron carrier + 2 H+ (EC 4.4.1.16; SELENOCYSTEINE-LYASE-RXN)
   enzyme: selenocysteine lyase [Escherichia coli], encoded by sufS (b1680); cofactors: pyridoxal 5'-phosphate; located in cytosol
- coenzyme M + 1,2-epoxypropane => 2-hydroxypropyl-CoM (EC 4.4.1.23; RXN-17584)
   enzyme: chlorooxirane:coenzyme M transferase [Mycolicibacterium rhodesiae JS60], encoded by etnE (Q6XBI9); cofactors: Zn2+
- an apo-[allophycocyanin α-subunit] + (2R,3E)-phycocyanobilin => an [allophycocyanin α-subunit]-Cys84-phycocyanobilin (EC 4.4.1.29; RXN-15996)
   enzyme: Phycocyanobilin lyase CpcS 1 [Nostoc sp. PCC 7120], encoded by cpcS1 (alr0617)
- an apo-[phycoerythrocyanin β-subunit] + (2R,3E)-phycocyanobilin => a [phycoerythrocyanin β-subunit]-Cys84-phycocyanobilin (EC 4.4.1.29; RXN-15993)
   enzyme: Phycocyanobilin lyase CpcS 1 [Nostoc sp. PCC 7120], encoded by cpcS1 (alr0617)
- an apo-[C-phycocyanin α-subunit] + (2R,3E)-phycocyanobilin => a [C-phycocyanin α-subunit]-Cys84-phycocyanobilin (EC 4.4.1.32; RXN-15984)
   enzyme: phycocyanobilin:C-phycocyanin-Cys-α84 lyase [Synechococcus elongatus], encoded by cpcE (Synpcc7942_1054) + cpcF (Synpcc7942_1055)
- an apo-[C-phycoerythrin α-subunit] + (2R,3E)-phycoerythrobilin => a [C-phycoerythrin α-subunit]-Cys84-phycoerythrobilin (EC 4.4.1.39; RXN-15997)
   enzyme: Phycocyanobilin lyase CpcS 1 [Nostoc sp. PCC 7120], encoded by cpcS1 (alr0617)
- an apo-[phycoerythrocyanin β-subunit] + (2R,3E)-phycocyanobilin => a [phycoerythrocyanin β-subunit]-Cys155-phycocyanobilin (EC 4.4.1.30; RXN-15994)
   enzyme: Phycocyanobilin lyase CpcT1 [Nostoc sp. PCC 7120], encoded by cpcT1 (all5339)
- an apo-[C-phycocyanin β-subunit] + (2R,3E)-phycocyanobilin => a [C-phycocyanin β-subunit]-Cys82-phycocyanobilin (EC 4.4.1.29; RXN-15991)
   enzyme: Phycocyanobilin lyase CpcS 1 [Nostoc sp. PCC 7120], encoded by cpcS1 (alr0617)
- an apo-[C-phycoerythrin β-subunit] + (2R,3E)-phycoerythrobilin => a [C-phycoerythrin β-subunit]-Cys84-phycoerythrobilin (EC 4.4.1.29; RXN-15998)
   enzyme: Phycocyanobilin lyase CpcS 1 [Nostoc sp. PCC 7120], encoded by cpcS1 (alr0617)
- an apo-[allophycocyanin β-subunit] + (2R,3E)-phycocyanobilin => an [allophycocyanin β-subunit]-Cys84-phycocyanobilin (EC 4.4.1.29; RXN-15995)
   enzyme: Phycocyanobilin lyase CpcS 1 [Nostoc sp. PCC 7120], encoded by cpcS1 (alr0617)
- an apo-[C-phycocyanin β-subunit] + (2R,3E)-phycocyanobilin => a [C-phycocyanin β-subunit]-Cys155-phycocyanobilin (EC 4.4.1.30; RXN-15992)
   enzyme: Phycocyanobilin lyase CpcT1 [Nostoc sp. PCC 7120], encoded by cpcT1 (all5339)
- L-djenkolate + H2O => S-(sulfanylmethyl)-L-cysteine + pyruvate + ammonium (EC 4.4.1.13; RXN-18212)
   enzyme: L-djenkolate β-lyase [Arabidopsis thaliana], encoded by CBL1 (At3g57050); cofactors: pyridoxal 5'-phosphate; inhibited by (2S,3E)-2-amino-4-(2-aminoethoxy)but-3-enoate
- S-(4-hydroxy-3-methylbutan-2-yl)-L-cysteine + H2O => 2-methyl-3-sulfanylbutan-1-ol + pyruvate + ammonium (EC 4.4.1.13; RXN-19552)
   enzyme: S-(4-hydroxy-3-methylbutan-2-yl)-L-cysteine β-lyase [Corynebacterium striatum], encoded by metC (Q64HC5); cofactors: pyridoxal 5'-phosphate
- S-ethyl-L-cysteine + H2O => ethanethiol + pyruvate + ammonium (EC 4.4.1.13; RXN-19562)
   enzyme: S-ethyl-L-cysteine β-lyase [Saccharomyces cerevisiae], encoded by IRC7 (YFR055W); cofactors: pyridoxal 5'-phosphate; located in cytoplasm
- L-cystine + H2O => S-sulfanyl-L-cysteine + pyruvate + ammonium (EC 4.4.1.35; CYSTHIOCYS-RXN)
   enzyme: L-cystine β-lyase [Arabidopsis thaliana], encoded by CORI3 (At4g23600); cofactors: pyridoxal 5'-phosphate
- H2O + D-cysteine => ammonium + pyruvate + hydrogen sulfide (EC 4.4.1.15; DCYSDESULF-RXN)
   enzyme: D-cysteine desulfhydrase, PLP-dependent [Escherichia coli], encoded by dcyD (b1919); cofactors: pyridoxal 5'-phosphate; inhibited by L-cysteine (mixed), D-cysteine; located in cytosol
- S-(1-hydroxyhexan-3-yl)-L-cysteine + H2O => 3-sulfanylhexan-1-ol + pyruvate + ammonium (EC 4.4.1.13; RXN-19550)
   enzyme: S-(1-hydroxyhexan-3-yl)-L-cysteine β-lyase [Saccharomyces cerevisiae], encoded by STR3 (YGL184C); cofactors: pyridoxal 5'-phosphate; located in peroxisomal membrane
   enzyme: S-(1-hydroxyhexan-3-yl)-L-cysteine β-lyase [Saccharomyces cerevisiae], encoded by IRC7 (YFR055W); cofactors: pyridoxal 5'-phosphate; located in cytoplasm
- S-benzyl-L-cysteine + H2O => benzyl thiol + pyruvate + ammonium (EC 4.4.1.13; RXN-19560)
   enzyme: S-benzyl-L-cysteine β-lyase [Corynebacterium striatum], encoded by metC (Q64HC5); cofactors: pyridoxal 5'-phosphate
- a [LarE]-L-cysteine + pyridin-1-ium-3,5-dicarboxylate mononucleotide + ATP => a [LarE]-dehydroalanine + pyridin-1-ium-3-carboxylate-5-thiocarboxylate mononucleotide + AMP + diphosphate (EC 4.4.1.37; RXN-19046)
   enzyme: pyridinium-3,5-biscarboxylic acid mononucleotide sulfurtransferase [Lactobacillus plantarum], encoded by larE (lp_0109)
- S-fenclorimyl-L-cysteine + H2O => 6-chloro-2-phenyl-4-sulfanylpyrimidine + pyruvate + ammonium (EC 4.4.1.13; RXN-19583)
   enzyme: S-fenclorimyl-L-cysteine β-lyase [Arabidopsis thaliana], encoded by CBL1 (At3g57050); cofactors: pyridoxal 5'-phosphate
- a [LarE]-L-cysteine + pyridin-1-ium-3-carboxylate-5-thiocarboxylate mononucleotide + ATP => a [LarE]-dehydroalanine + pyridin-1-ium-3,5-bisthiocarboxylate mononucleotide + AMP + diphosphate (EC 4.4.1.37; RXN-19050)
   enzyme: pyridinium-3-carboxylate-5-thiocarboxylate mononucleotide sulfurtransferase [Lactobacillus plantarum], encoded by larE (lp_0109)
- S-(hercyn-2-yl)-L-cysteine S-oxide + a reduced unknown electron carrier => ergothioneine + pyruvate + ammonium + an oxidized unknown electron carrier (EC 4.4.1.36; RXN-14428)
   enzyme: Hercynylcysteine sulfoxide lyase [Mycobacterium smegmatis], encoded by egtE (MSMEG_6246)
   enzyme: Hercynylcysteine sulfoxide lyase [Schizosaccharomyces pombe], encoded by egt-2 (SPBC660.12c)
- S-(4-oxo-2-methylpentan-2-yl)-L-cysteine + H2O => 4-methyl-4-sulfanylpentan-2-one + pyruvate + ammonium (EC 4.4.1.13; RXN-19558)
   enzyme: S-(4-oxo-2-methylpentan-2-yl)-L-cysteine β-lyase [Saccharomyces cerevisiae], encoded by STR3 (YGL184C); cofactors: pyridoxal 5'-phosphate; located in peroxisomal membrane
   enzyme: S-(4-oxo-2-methylpentan-2-yl)-L-cysteine β-lyase [Saccharomyces cerevisiae], encoded by IRC7 (YFR055W); cofactors: pyridoxal 5'-phosphate; located in cytoplasm
- 2-hydroxyethiin => 2-(hydroxysulfanyl)ethanol + 2-aminoprop-2-enoate (EC 4.4.1.4; RXN-16174)
   enzyme: 2-hydroxyethiin lyase, gene not recorded (protein cysteine sulfoxide lyase alpha subunit + cysteine sulfoxide lyase beta subunit + cysteine sulfoxide lyase gamma subunit + cysteine sulfoxide lyase delta subunit)
- 1-(methylsulfanyl)xylulose 5-phosphate + 2 H+ => 1-deoxy-D-xylulose 5-phosphate + methanethiol (EC 4.4.1; RXN-14007)
   enzyme: 1-methylthio-D-xylulose 5-phosphate methylsulfurylase [Rhodospirillum rubrum], encoded by Rru_A2000
- 3-mercaptopyruvate => pyruvate + hydrogen sulfide (EC 4.4.1; RXN0-6945)
   enzyme: 3-mercaptopyruvate sulfurtransferase [Escherichia coli], encoded by sseA (b2521); located in cytosol
